EC 3.4.21.B28: fibroblast activation protein alpha subunit (BRENDA) (part 1 of 4)
Reaction: fibroblast activation protein requires substrates with Pro at P1 and Gly or D-amino acids at P2. Met-alpha2-antiplasmin is cleaved N-terminally at Pro3-Leu4 and Pro12-Asn13 into Asn-alpha2-antiplasmin that is rapidly cross-linked to fibrin and protects it from digestion by plasmin
Class: Hydrolases > Acting on peptide bonds (peptidases) > Serine endopeptidases
Synonyms: antiplasmin-cleaving enzyme, APCE, FAP, FAP-alpha, FAP-specific protease, FAPalpha, fibroblast activation factor, fibroblast activation protein, fibroblast activation protein alpha, fibroblast activation protein protease, fibroblast activation protein-alpha, fibroblast activation protein-specific protease, gelatinase, S09.007, seprase, surface expressed protease, type II transmembrane serine protease, Z-Pro-prolinal-insensitive peptidase, ZIP

Protein in Homo sapiens: FAP (Q12884) [Goldstein 1997, Pineiro-Sanchez 1997, Sun 2002, Meadows 2007, O'Brien 2008, Tran 2007, Ge 2006, Lee 2009, Edosada 2006b, Kennedy 2009, Goscinski 2008, Keane 2011]; studied in [Rettig 1993, Rettig 1994, Park 1999, Iwasa 2005, Huang 2004, Ghersi 2006, Acharya 2006, Aertgeerts 2005, Mori 2004, Gilmore 2006, Aggarwal 2008, Lee 2006, Christiansen 2007, Edosada 2006a, Mentlein 2011, Lee 2011, Knopf 2015, Liu 2018, Lv 2016, Bracke 2019, Busek 2015, Jia 2018, Gunderson 2019, Busek 2016]; BCR (Q12844) [Yang 2013a, Jia 2014, Yang 2013b, Jambunathan 2012, Keane 2013, Jansen 2013]
Reaction and mechanism in Homo sapiens: fibroblast activation protein requires substrates with Pro at P1 and Gly or D-amino acids at P2. Met-alpha2-antiplasmin is cleaved N-terminally at Pro3-Leu4 and Pro12-Asn13 into Asn-alpha2-antiplasmin that is rapidly cross-linked to fibrin and protects it from digestion by plasmin (Arg is optimal at position P7. Peptide cleavage rate increases with Arg in position P6) [Lee 2009]; fibroblast activation protein requires substrates with Pro at P1 and Gly or D-amino acids at P2. Met-alpha2-antiplasmin is cleaved N-terminally at Pro3-Leu4 and Pro12-Asn13 into Asn-alpha2-antiplasmin that is rapidly cross-linked to fibrin and protects it from digestion by plasmin (besides glycine, fibroblast activation protein tolerates substrates with D-Ala and D-Ser at P2. Fibroblast activation protein prefers small, uncharged amino acids at P3, but tolerates most amino acids at P4, P1' and P2') [Edosada 2006b]
Natural substrates and products in Homo sapiens: may contribute to invasiveness in malignant cancers [Goldstein 1997]; Type I collagen + H2O -> ? [Park 1999]; Gelatin + H2O -> ? (gelatin cleavage results in 51 fragments) [Aggarwal 2008]; Gelatin + H2O -> ? [O'Brien 2008, Mentlein 2011]; Met-alpha2-antiplasmin + H2O -> ? (APCE and rFAP cleave both Pro3-Leu4 and Pro12-Asn13 bonds of Met-alpha2-antiplasmin, but relative kcat /Km values for Pro12-Asn13 are about 16fold higher than for Pro3-Leu4. Conversion of Met-alpha2-antiplasmin by membrane or soluble FAP to the more easily fibrin-incorporable form, Asn-alpha2-antiplasmin, may increase plasmin inhibition within fibrin surrounding certain neoplasms and have an impact on growth and therapeutic susceptibility) [Lee 2006]; alpha2-antiplasmin + H2O -> ? (alpha2-antiplasmin is cleaved N-terminally to Asn-alpha2-antiplasmin that is rapidly cross-linked to fibrin and protects it from digestion by plasmin) [Lee 2009]; alpha2-antiplasmin + H2O -> ? [Mentlein 2011]; pre-digested collagen + H2O -> ? [Mentlein 2011]; alpha2-antiplasmin + H2O -> ? (efficiently hydrolysed substrate) [Keane 2011]; B-type natriuretic peptide + H2O -> ? (efficiently hydrolysed and mostly preferred substrate) [Keane 2011]; glucagon-like peptide-1 + H2O -> ? (slow hydrolysis) [Keane 2011]; glucose-dependent insulinotropic peptide + H2O -> ? (slow hydrolysis) [Keane 2011]; neuropeptide Y + H2O -> ? (efficiently hydrolysed and mostly preferred substrate) [Keane 2011]; peptide YY + H2O -> ? (efficiently hydrolysed substrate) [Keane 2011]; Substance P + H2O -> ? (efficiently hydrolysed substrate) [Keane 2011]; a post-proline cleaving serine peptidase [Jambunathan 2012]
Substrates and products in Homo sapiens: Ala-Pro-4-trifluoromethylcoumarin-7-amide + H2O -> Ala-Pro-4 + 7-amino-4-trifluoromethylcoumarin [Rettig 1994]; Gly-Pro-4-trifluoromethylcoumarin-7-amide + H2O -> Gly-Pro + 7-amino-4-trifluoromethylcoumarin [Rettig 1994]; Ala-Pro-4-trifluoromethylcoumarin-7-amide + H2O -> Ala-Pro + 7-amino-4-trifluoromethylcoumarin [Park 1999, Sun 2002]; Gelatin + H2O -> ? [Park 1999, Ghersi 2006, Jambunathan 2012]; Lys-Pro-4-trifluoromethylcoumarin-7-amide + H2O -> Lys-Pro + 7-amino-4-trifluoromethylcoumarin [Park 1999]; glycosylated form has both postprolyl depeptidyl peptidase and postgelatinase activity, nonglycosylated isoform has no detectable gelatinase activity [Sun 2002]; Ala-Pro-7-amido-4-trifluoromethylcoumarin + H2O -> Ala-Pro + 7-amino-4-trifluoromethylcoumarin [Aertgeerts 2005, Edosada 2006a]; benzyloxycarbonyl-Gly-Pro-7-amido-4-methylcoumarin + H2O -> benzyloxycarbonyl-Gly-Pro + 7-amino-4-methylcoumarin [Aertgeerts 2005, O'Brien 2008, Lee 2006, Lee 2009, Bracke 2019]; Gly-Pro-7-amido-4-methylcoumarin + H2O -> Gly-Pro + 7-amino-4-methylcoumarin [Aertgeerts 2005, Gilmore 2006, O'Brien 2008, Edosada 2006a, Lee 2009, Keane 2013]; Gly-Pro-7-amido-4-trifluoromethylcoumarin + H2O -> Gly-Pro + 7-amino-4-trifluoromethylcoumarin [Aertgeerts 2005, Meadows 2007, O'Brien 2008, Edosada 2006a]; Gelatin + H2O -> ? (seprase-dimer) [Mori 2004]; acetyl-Gly-Pro-7-amido-4-trifluoromethylcoumarin + H2O -> acetyl-Gly-Pro-7-amino-4-trifluoromethylcoumarin [Meadows 2007]; Type I collagen + H2O -> ? [Meadows 2007]; 7-methoxycoumarin-4-acetic acid-APGSKGDA-dinitrophenyl + H2O -> ? [Aggarwal 2008]; 7-methoxycoumarin-4-acetic acid-ASGPAGPA-dinitrophenyl + H2O -> ? [Aggarwal 2008]; 7-methoxycoumarin-4-acetic acid-DKGESGPA-dinitrophenyl + H2O -> ? [Aggarwal 2008]; 7-methoxycoumarin-4-acetic acid-DRGETGP-dinitrophenyl + H2O -> ? [Aggarwal 2008]; 7-methoxycoumarin-4-acetic acid-DRGETGPA-dinitrophenyl + H2O -> ? [Aggarwal 2008]; 7-methoxycoumarin-4-acetic acid-DSGETGP-dinitrophenyl + H2O -> ? [Aggarwal 2008]; 7-methoxycoumarin-4-acetic acid-DSGETGPA-dinitrophenyl + H2O -> ? [Aggarwal 2008]; 7-methoxycoumarin-4-acetic acid-EPGPPGPA-dinitrophenyl + H2O -> ? [Aggarwal 2008]; 7-methoxycoumarin-4-acetic acid-ERGETGPA-dinitrophenyl + H2O -> ? [Aggarwal 2008]; 7-methoxycoumarin-4-acetic acid-ERGETGPAG-dinitrophenyl + H2O -> ? [Aggarwal 2008]; 7-methoxycoumarin-4-acetic acid-ERGETGPAGG-dinitrophenyl + H2O -> ? [Aggarwal 2008]; 7-methoxycoumarin-4-acetic acid-ERGETGPSG-dinitrophenyl + H2O -> ? [Aggarwal 2008]
Substrates and products in Homo sapiens: 7-methoxycoumarin-4-acetic acid-VGPAGK-dinitrophenyl + H2O -> ? [Aggarwal 2008]; Ala-Pro-7-amido-4-trifluoromethylcoumarin + H2O -> Ala-Pro + 7-amino-4-trifluoromethylcoumarin + H2O [Aggarwal 2008]; denatured type I collagen + H2O -> ? [Aggarwal 2008]; L-Ala-Pro-7-amido-4-trifluoromethylcoumarin + H2O -> L-Ala-Pro + 7-amino-4-trifluoromethylcoumarin [O'Brien 2008, Lee 2006]; L-Arg-Lys-(4-(4-dimethylaminophenylazo)benzoyl)-Thr-Ser-Gly-Pro-Asn-Gln-Gln-Gln-Glu(5-[(2-aminoethyl)amino]-naphthalene-1-sulfonic acid)-Arg + H2O -> ? (FRET-peptide) [O'Brien 2008]; Gly-Pro-7-amido-4-trifluoromethylcoumarin + H2O -> Gly-Pro + 7-amino-4-trifluoromethylcoumarin + H2O [Tran 2007]; Arg-Lys(4-(4-dimethylaminophenylazo)benzoyl)-Thr-Ser-Gly-Pro-Asn-Gln-Glu-Gln-Glu(5-[(2-aminoethyl)amino]-naphthalene-1-sulfonic acid)-Arg + H2O -> Arg-Lys(4-(4-dimethylaminophenylazo)benzoyl)-Thr-Ser-Gly-Pro + Asn-Gln-Glu-Gln-Glu(5-[(2-aminoethyl)amino]-naphthalene-1-sulfonic acid)-Arg [Lee 2006]; Met-alpha2-antiplasmin + H2O -> ? (APCE and rFAP cleave both Pro3-Leu4 and Pro12-Asn13 bonds of Met-alpha2-antiplasmin, but relative kcat /Km values for Pro12-Asn13 are about 16fold higher than for Pro3-Leu4) [Lee 2006]; alpha2-antiplasmin + H2O -> truncated alpha2-antiplasmin + Met (product: cleaves Met from the N-terminus yielding Asn as the N-terminal amino acid) [Christiansen 2007]; cleaves alpha2-antiplasmin with Arg as the sixth amino acid approximately 8fold faster than alpha2-antiplasmin with Trp at this position [Christiansen 2007]; acetyl-Gly-Pro-7-amido-4-methylcoumarin + H2O -> acetyl-Gly-Pro + 7-amino-4-methylcoumarin [Edosada 2006a]; Ala-Pro-7-amido-4-methylcoumarin + H2O -> Ala-Pro + 7-amino-4-methylcoumarin [Edosada 2006a]; Arg-Pro-7-amido-4-methylcoumarin + H2O -> Arg-Pro + 7-amino-4-methylcoumarin (preferred substrate) [Edosada 2006a]; benzyloxycarbonyl-Gly-Pro-7-amido-4-methyl-3-carbamoylcoumarin + H2O -> benzyloxycarbonyl-Gly-Pro + 7-amino-4-methyl-3-carbamoylcoumarin [Edosada 2006a]; biotinyl-Gly-Pro-7-amido-4-methyl-3-carbamoylcoumarin + H2O -> biotinyl-Gly-Pro + 7-amino-4-methyl-3-carbamoylcoumarin [Edosada 2006a]; Gln-Pro-7-amido-4-methylcoumarin + H2O -> Gln-Pro + 7-amino-4-methylcoumarin [Edosada 2006a]; Glu-Pro-7-amido-4-methylcoumarin + H2O -> Glu-Pro + 7-amino-4-methylcoumarin [Edosada 2006a]; Ile-Pro-7-amido-4-methylcoumarin + H2O -> Ile-Pro + 7-amino-4-methylcoumarin (most preferred substrate) [Edosada 2006a]; Ile-Pro-7-amido-4-trifluoromethylcoumarin + H2O -> Ile-Pro + 7-amino-4-trifluoromethylcoumarin [Edosada 2006a]
Substrates and products in Homo sapiens: Leu-Pro-7-amido-4-methylcoumarin + H2O -> Leu-Pro + 7-amino-4-methylcoumarin [Edosada 2006a]; Lys-Ala-7-amido-4-trifluoromethylcoumarin + H2O -> Lys-Ala + 7-amino-4-trifluoromethylcoumarin [Edosada 2006a]; Lys-Pro-7-amido-4-methylcoumarin + H2O -> Lys-Pro + 7-amino-4-methylcoumarin [Edosada 2006a]; Met-Pro-7-amido-4-methylcoumarin + H2O -> Met-Pro + 7-amino-4-methylcoumarin [Edosada 2006a]; shows very weak activity against acetyl-Ser-Pro-7-amido-4-methylcoumarin, Asp-Pro-7-amido-4-methylcoumarin, His-Pro-7-amido-4-methylcoumarin and Asn-Pro-7-amido-4-methylcoumarin, does not cleave succinyl-Gly-Pro-7-amido-4-methyl-3-carbamoylcoumarin, Gly-Ala-7-amido-4-methylcoumarin, acetyl-Ala-Pro-7-amido-4-methylcoumarin, acetyl-Asp-Pro-7-amido-4-methylcoumarin, acetyl-Glu-Pro-7-amido-4-methylcoumarin, acetyl-Phe-Pro-7-amido-4-methylcoumarin, acetyl-His-Pro-7-amido-4-methylcoumarin, acetyl-Ile-Pro-7-amido-4-methylcoumarin, acetyl-Lys-Pro-7-amido-4-methylcoumarin, acetyl-Leu-Pro-7-amido-4-methylcoumarin, acetyl-Met-Pro-7-amido-4-methylcoumarin, acetyl-Asn-Pro-7-amido-4-methylcoumarin, acetyl-Pro-Pro-7-amido-4-methylcoumarin, acetyl-Gln-Pro-7-amido-4-methylcoumarin, acetyl-Arg-Pro-7-amido-4-methylcoumarin, acetyl-Thr-Pro-7-amido-4-methylcoumarin, acetyl-Val-Pro-7-amido-4-methylcoumarin, and acetyl-Tyr-Pro-7-amido-4-methylcoumarin [Edosada 2006a]; N-formyl-Gly-Pro-7-amido-4-methyl-3-carbamoylcoumarin + H2O -> N-formyl-Gly-Pro + 7-amino-4-methyl-3-carbamoylcoumarin [Edosada 2006a]; N-methyl-Gly-Pro-7-amido-4-methyl-3-carbamoylcoumarin + H2O -> N-methyl-Gly-Pro + 7-amino-4-methyl-3-carbamoylcoumarin [Edosada 2006a]; Phe-Pro-7-amido-4-methylcoumarin + H2O -> Phe-Pro + 7-amino-4-methylcoumarin [Edosada 2006a]; Phe-Pro-7-amido-4-trifluoromethylcoumarin + H2O -> Phe-Pro + 7-amino-4-trifluoromethylcoumarin [Edosada 2006a]; Pro-Pro-7-amido-4-methylcoumarin + H2O -> Pro-Pro + 7-amino-4-methylcoumarin (preferred substrate) [Edosada 2006a]; Ser-Pro-7-amido-4-methylcoumarin + H2O -> Ser-Pro + 7-amino-4-methylcoumarin [Edosada 2006a]; Thr-Pro-7-amido-4-methylcoumarin + H2O -> Thr-Pro + 7-amino-4-methylcoumarin [Edosada 2006a]; Tyr-Pro-7-amido-4-methylcoumarin + H2O -> Tyr-Pro + 7-amino-4-methylcoumarin [Edosada 2006a]; Val-Pro-7-amido-4-methylcoumarin + H2O -> Val-Pro + 7-amino-4-methylcoumarin [Edosada 2006a]; alpha2-antiplasmin + H2O -> ? (alpha2-antiplasmin is cleaved N-terminally at Pro12-Asn13 to Asn-alpha2-antiplasmin that is rapidly cross-linked to fibrin and protects it from digestion by plasmin) [Lee 2009]
Substrates and products in Homo sapiens: MEPLGRQLTSGP-7-amido-4-methylcoumarin + H2O -> MEPLGRQLTSGP + 7-amino-4-methylcoumarin [Lee 2009]; MEPLGWQLTSGP-7-amido-4-methylcoumarin + H2O -> MEPLGWQLTSGP + 7-amino-4-methylcoumarin [Lee 2009]; FAP cleavage of peptide libraries of short amino acid sequences surrounding the scissile bond (-Pro12-Asn13-) indicates that Gly is required at position P2 and Pro is required at position P1. Arg is optimal at position P7. Peptide cleavage rate increases with Arg in position P6. Placing Arg in P4 or P8 reduces cleavage rates dramatically [Lee 2009]; acetyl-D-Ala-Pro-7-amido-4-trifluoromethylcoumarin + H2O -> acetyl-D-Ala-Pro + 7-amino-4-trifluoromethylcoumarin [Edosada 2006b]; Ala-Ser-Gly-Pro-Asn-Gln + H2O -> Ala-Ser-Gly-Pro + Asn-Gln [Edosada 2006b]; Ala-Ser-Gly-Pro-Ser-Ser + H2O -> Ala-Ser-Gly-Pro + Ser-Ser [Edosada 2006b]; Arg-Lys-(4-(4-dimethylaminophenylazo)benzoyl)-Thr-Ser-D-Ala-Pro-Asn-Gln-Glu-Gln-Glu(5-[(2-aminoethyl)amino]naphthalene-1-sulfonic acid)-Arg + H2O -> Arg-Lys-(4-(4-dimethylaminophenylazo)benzoyl)-Thr-Ser-D-Ala-Pro + Asn-Gln-Glu-Gln-Glu(5-[(2-aminoethyl)amino]naphthalene-1-sulfonic acid)-Arg [Edosada 2006b]; Arg-Lys-(4-(4-dimethylaminophenylazo)benzoyl)-Thr-Ser-D-Ser-Pro-Asn-Gln-Glu-Gln-Glu(5-[(2-aminoethyl)amino]naphthalene-1-sulfonic acid)-Arg + H2O -> Arg-Lys-(4-(4-dimethylaminophenylazo)benzoyl)-Thr-Ser-D-Ser-Pro + Asn-Gln-Glu-Gln-Glu(5-[(2-aminoethyl)amino]naphthalene-1-sulfonic acid)-Arg [Edosada 2006b]; D-Ala-Pro-7-amido-4-trifluoromethylcoumarin + H2O -> D-Ala-Pro + 7-amino-4-trifluoromethylcoumarin [Edosada 2006b]; fibroblast activation protein requires substrates with Pro at P1 and Gly or D-amino acids at P2. Besides glycine, fibroblast activation protein tolerates substrates with D-Ala and D-Ser at P2. Fibroblast activation protein prefers small, uncharged amino acids at P3, but tolerates most amino acids at P4, P1' and P2' [Edosada 2006b]; Thr-Ala-Gly-Pro-Asn-Gln + H2O -> Thr-Ala-Gly-Pro + Asn-Gln [Edosada 2006b]; Thr-Ser-Gly-Pro-Asn-Gln + H2O -> Thr-Ser-Gly-Pro + Asn-Gln [Edosada 2006b]; Thr-Ser-Gly-Pro-Asn-Ser + H2O -> Thr-Ser-Gly-Pro + Asn-Ser [Edosada 2006b]; Thr-Ser-Gly-Pro-Ser-Gln + H2O -> Thr-Ser-Gly-Pro + Ser-Gln [Edosada 2006b]; does not cleave native human collagens, fibronectin or laminin [Mentlein 2011]; FAP-alpha is an endopeptidase cleaving large protein with Gly(2)-Pro(1)-cleaving specificity [Mentlein 2011]; L-Ala-L-Pro-7-amido-4-methylcoumarin + H2O -> L-Ala-L-Pro + 7-amino-4-methylcoumarin [Keane 2011]
Substrates and products in Homo sapiens: does not hydrolyze succinyl-L-Ala-L-Pro-7-amido-4-methylcoumarin and H-Gly-Pro-7-amido-4-methylcoumarin [Keane 2011]; the enzyme acts as both a dipeptidyl peptidase and an endopeptidyl peptidase [Keane 2011]; Z-Gly-L-Pro-7-amido-4-methylcoumarin + H2O -> Z-Gly-L-Pro + 7-amino-4-methylcoumarin [Keane 2011]; benzyloxycarbonyl-Gly-L-Pro-7-amido-4-methylcoumarin + H2O -> benzyloxycarbonyl-Gly-L-Pro + 7-amino-4-methylcoumarin [Lee 2011]; precursor Met-alpha2-antiplasmin + H2O -> L-Asn-alpha2-antiplasmin + ? (the enzyme cleaves between Pro12 and Asn13) [Lee 2011]; Tic-Pro-7-amido-4-trifluoromethylcoumarin + H2O -> ? [Lee 2011]; alpha2-antiplasmin + H2O -> ? [Jambunathan 2012]; GASGPAGPA + H2O -> GASGP + AGPA [Jambunathan 2012]; GEPGPPGPA + H2O -> GEP + GPPGP + L-Ala [Jambunathan 2012]; GFSPFQRED + H2O -> ? (low activity) [Jambunathan 2012]; GTAGPNQEQE + H2O -> GTAGP + NQEQE [Jambunathan 2012]; GTSGPNQEQE + H2O -> GTSGP + NQEQE [Jambunathan 2012]; the enzyme exhibits post-proline cleaving dipeptidyl peptidase and endopeptidase activity toward gelatin and alpha2-antiplasmin. Substrate specificity analysis using a internally quenched fluorogenic probes library for screening, overview. The sequence Pro-Tyr-Asp is strongly cleaved by the enzyme, sequence specificity, detailed overview [Jambunathan 2012]; RPKPQQFFGLM + H2O -> RPKP + L-Gln-L-Gln + FFGLM (the substance P-derived sequence is cleaved although it does not contain Gly-Pro) [Jambunathan 2012]; Boc-Ala-Gly-Pro-Arg-7-amido-4-methylcoumarin + H2O -> Boc-Ala-Gly-Pro-Arg + 7-amino-4-methylcoumarin [Keane 2013]; the enzyme is a is a prolyl specific serine protease [Jansen 2013]
Activators (+) in Homo sapiens: trans-epoxysuccinyl-L-leucylamido(4-guanidino)-butane (activation) [Pineiro-Sanchez 1997]
Inhibitors (-) in Homo sapiens: 4-(2-aminoethyl)-benzenesulfonyl fluoride hydrochloride (AEBSF, inhibition at 5 mM) [Pineiro-Sanchez 1997]; 4-amidino phenylsulfonyl fluoride (APSF, inhibition at 0.05 mM) [Pineiro-Sanchez 1997]; diisopropylfluorophosphate (inhibition at 0.005 mM) [Pineiro-Sanchez 1997]; phenylmethylsulfonyl fluoride [Pineiro-Sanchez 1997]; diisopropylfluorophosphate (50% inhibition at 0.02 mM) [Park 1999]; phenylmethylsulfonyl fluoride (50% inhibition at 0.1 mM) [Park 1999]; 2-mercaptoethanol (inhibition at 140 mM) [Sun 2002]; chymostatin (50% inhibition at 0.16 mM) [Sun 2002]; dimethyl sulfoxide (50% inhibition at 4%) [Sun 2002]; dithiothreitol (inhibition at 10 mM) [Sun 2002]; phenylmethylsulfonyl fluoride (more than 50% inhibition at 1 mM) [Sun 2002]; Ala-ProP(OPh)2 [Gilmore 2006]; Gly-ProP(OPh)2 [Gilmore 2006]; Leu-Pro-PO(OPh)2 [Gilmore 2006]; Phe-ProP(OPh)2 [Gilmore 2006]; Pro-ProP(OPh)2 [Gilmore 2006]; Ser-ProP(OPh)2 [Gilmore 2006]; Tyr-ProP(OPh)2 [Gilmore 2006]; Val-ProP(OPh)2 [Gilmore 2006]; acetyl-Gly-boro-Pro [Meadows 2007]; acetyl-Gly-Pro-CN [Meadows 2007]; Ile-boro-Pro [Meadows 2007]; Ile-Pro-CN [Meadows 2007]; Val-boro-Pro [Meadows 2007]; Val-Pro-CN [Meadows 2007]; 4-(2-aminoethyl)-benzenesulfonylfluoride (5 mM) [O'Brien 2008]; 4-amidino-phenylsulfonylfluoride (0.5 mM) [O'Brien 2008]; diisopropyl fluorophosphate (0.005 mM) [O'Brien 2008]; HgCl2 [O'Brien 2008]; N-ethylmaleimide [O'Brien 2008]; Phenylmethylsulfonylfluoride (1 mM) [O'Brien 2008]; Talabostat [O'Brien 2008]; L-Val-aminoacyl-proline boronic acid (PT-100) [Tran 2007]; N-[2-[(2R)-2-(dihydroxyboranyl)pyrrolidin-1-yl]-2-oxoethyl]-9-N-methyl-5-oxoprolinamide [Tran 2007]; [(2R)-1-(4-oxo-4-phenylbutanoyl)pyrrolidin-2-yl]boronic acid [Tran 2007]; [(2R)-1-(N-acetyl-L-alanyl)pyrrolidin-2-yl]boronic acid [Tran 2007]; [(2R)-1-(N-acetyl-N-methylglycyl)pyrrolidin-2-yl]boronic acid [Tran 2007]; [(2R)-1-(N-acetylglycyl)pyrrolidin-2-yl]boronic acid [Tran 2007]; [(2R)-1-[(1-oxo-1,3-dihydro-2H-isoindol-2-yl)acetyl]pyrrolidin-2-yl]-9-boronic acid [Tran 2007]; [(2R)-1-[(2-oxopyridin-1(2H)-yl)acetyl]pyrrolidin-2-yl]-9-boronic acid [Tran 2007]; [(2R)-1-[N-(2,2-dimethylpropanoyl)glycyl]pyrrolidin-2-yl]-9-boronic acid [Tran 2007]; [(2R)-1-[N-(2-methylpropanoyl)glycyl]pyrrolidin-2-yl-9]-boronic acid [Tran 2007]; [(2R)-1-[N-(cyclohexylcarbonyl)glycyl]pyrrolidin-2-yl]-9-boronic acid [Tran 2007]; [(2R)-1-[N-(cyclopentylcarbonyl)glycyl]pyrrolidin-2-yl]-9-boronic acid [Tran 2007]; [(2R)-1-[N-(methylsulfonyl)glycyl]pyrrolidin-2-yl]-9-boronic acid [Tran 2007]
Inhibitors (-) in Homo sapiens: [(2R)-1-[N-(phenylcarbonyl)glycyl]pyrrolidin-2-yl]-9-boronic acid [Tran 2007]; [(2R)-1-[N-methyl-N-(2-methylpropanoyl)glycyl]pyrrolidin-2-yl]-9-boronic acid [Tran 2007]; [(2R)-1-[N-methyl-N-(phenylcarbonyl)glycyl]pyrrolidin-2-yl]-9-boronic acid [Tran 2007]; [(2R)-1-[N-[(2,5-dichlorophenyl)carbonyl]glycyl]-9-pyrrolidin-2-yl]boronic acid [Tran 2007]; [(2R)-1-[N-[(2,6-dichlorophenyl)carbonyl]glycyl]-9-pyrrolidin-2-yl]boronic acid [Tran 2007]; acetyl-Gly-Pro-boronic acid [Edosada 2006a]; FRQLTSG-pipecolinyl-NQEQV [Lee 2009]; Phe-Arg-8-amino-3,6-dioxaoctanoyl-Gly-(R)-fluoropyrrolidide [Lee 2009]; Phe-Arg-8-amino-3,6-dioxaoctanoyl-Gly-(S)-fluoropyrrolidide [Lee 2009]; Phe-Arg-8-amino-3,6-dioxaoctanoyl-Gly-pipecolinyl-NQEQV [Lee 2009]; Phe-Arg-8-amino-3,6-dioxaoctanoyl-Gly-piperidide [Lee 2009]; Phe-Arg-8-amino-3,6-dioxaoctanoyl-Gly-pyrrolidide [Lee 2009]; Phe-Gly-8-amino-3,6-dioxaoctanoyl-Gly-pipecolinyl-NQEQV [Lee 2009]; Phe-Gly-8-amino-3,6-dioxaoctanoyl-Gly-pipecolinyl-NQGQV [Lee 2009]; Phe-Gly-8-amino-3,6-dioxaoctanoyl-Gly-pyrrolidide [Lee 2009]; ValboroPro (complete inhibition at 0.05 mM) [Keane 2011]; acetyl-Arg-(8-amino-3,6-dioxaoctanoic acid)-D-Ala-L-boroPro (selectively inhibits antiplasmin-cleaving enzyme vs. plasma dipeptidyl peptidase IV) [Lee 2011]; acetyl-Arg-(8-amino-3,6-dioxaoctanoic acid)-D-Asp-L-boroPro [Lee 2011]; acetyl-Arg-(8-amino-3,6-dioxaoctanoic acid)-Gly-L-boroPro [Lee 2011]; acetyl-Arg-(8-amino-3,6-dioxaoctanoic acid)-Ser-Gly-L-boroPro [Lee 2011]; acetyl-Arg-Gly-Gly-L-boroPro [Lee 2011]; acetyl-Arg-peg-D-Asp-L-boroPro [Lee 2011]; acetyl-Arg-peg-Gly-L-boroPro [Lee 2011]; acetyl-Arg-peg-Ser-Gly-L-boroPro [Lee 2011]; acetyl-Gly-L-boroPro [Lee 2011]; Val-boroPro [Lee 2011]; no inhibition by Z-Pro-prolinal [Jambunathan 2012]; 1-benzyl-7-(but-2-yn-1-yl)-3-methyl-8-(piperazin-1-yl)-3,7-dihydro-1H-purine-2,6-dione [Jansen 2013]; 1-[(4-methoxyquinazolin-2-yl)methyl]-3,7-dimethyl-8-(3-oxopiperazin-1-yl)-3,7-dihydro-1H-purine-2,6-dione [Jansen 2013]; 1-[(4-methoxyquinazolin-2-yl)methyl]-3-methyl-7-(3-methylbut-2-en-1-yl)-8-(3-oxopiperazin-1-yl)-3,7-dihydro-1H-purine-2,6-dione [Jansen 2013]; 1-[(4-methoxyquinazolin-2-yl)methyl]-3-methyl-7-(4-methylpent-3-en-1-yl)-8-(3-oxopiperazin-1-yl)-3,7-dihydro-1H-purine-2,6-dione [Jansen 2013]; 3,7-dimethyl-8-(3-oxopiperazin-1-yl)-3,7-dihydro-1H-purine-2,6-dione [Jansen 2013]; 3-[[7-(but-2-yn-1-yl)-3-methyl-2,6-dioxo-8-(piperazin-1-yl)-2,3,6,7-tetrahydro-1H-purin-1-yl]methyl]benzonitrile [Jansen 2013]
Inhibitors (-) in Homo sapiens: 4'-[[7-(but-2-yn-1-yl)-3-methyl-2,6-dioxo-8-(piperazin-1-yl)-2,3,6,7-tetrahydro-1H-purin-1-yl]methyl]biphenyl-2-carbonitrile [Jansen 2013]; 7-(but-2-yn-1-yl)-1-[(4-methoxyquinazolin-2-yl)methyl]-3-methyl-8-(3-oxopiperazin-1-yl)-3,7-dihydro-1H-purine-2,6-dione [Jansen 2013]; 7-(but-2-yn-1-yl)-1-[(4-methoxyquinazolin-2-yl)methyl]-3-methyl-8-(piperazin-1-yl)-3,7-dihydro-1H-purine-2,6-dione [Jansen 2013]; 7-(but-2-yn-1-yl)-1-[[2-(hydroxymethyl)-1,3-thiazol-4-yl]methyl]-3-methyl-8-(piperazin-1-yl)-3,7-dihydro-1H-purine-2,6-dione [Jansen 2013]; 7-(but-2-yn-1-yl)-3-methyl-1-(naphthalen-2-ylmethyl)-8-(piperazin-1-yl)-3,7-dihydro-1H-purine-2,6-dione [Jansen 2013]; 7-(but-2-yn-1-yl)-3-methyl-1-[(4-methylquinazolin-2-yl)methyl]-8-(3-oxopiperazin-1-yl)-3,7-dihydro-1H-purine-2,6-dione [Jansen 2013]; 7-(but-2-yn-1-yl)-3-methyl-1-[(4-methylquinazolin-2-yl)methyl]-8-(piperazin-1-yl)-3,7-dihydro-1H-purine-2,6-dione [Jansen 2013]; 7-(but-2-yn-1-yl)-3-methyl-1-[(4-methylquinazolin-2-yl)methyl]-8-(piperidin-1-yl)-3,7-dihydro-1H-purine-2,6-dione [Jansen 2013]; 7-(but-2-yn-1-yl)-3-methyl-1-[(5-methyl-2-phenyl-2H-1,2,3-triazol-4-yl)methyl]-8-(piperazin-1-yl)-3,7-dihydro-1H-purine-2,6-dione [Jansen 2013]; 7-(but-2-yn-1-yl)-3-methyl-8-(3-oxopiperazin-1-yl)-1-(pyridin-2-ylmethyl)-3,7-dihydro-1H-purine-2,6-dione [Jansen 2013]; 7-(but-2-yn-1-yl)-3-methyl-8-(3-oxopiperazin-1-yl)-1-(pyridin-3-ylmethyl)-3,7-dihydro-1H-purine-2,6-dione [Jansen 2013]; 7-(but-2-yn-1-yl)-3-methyl-8-(3-oxopiperazin-1-yl)-1-(pyridin-4-ylmethyl)-3,7-dihydro-1H-purine-2,6-dione [Jansen 2013]; 7-(but-2-yn-1-yl)-3-methyl-8-(3-oxopiperazin-1-yl)-3,7-dihydro-1H-purine-2,6-dione [Jansen 2013]; 7-(but-2-yn-1-yl)-3-methyl-8-(piperazin-1-yl)-1-(quinazolin-2-ylmethyl)-3,7-dihydro-1H-purine-2,6-dione [Jansen 2013]; 7-(but-2-yn-1-yl)-3-methyl-8-(piperazin-1-yl)-1-(quinolin-2-ylmethyl)-3,7-dihydro-1H-purine-2,6-dione [Jansen 2013]; 7-(but-2-yn-1-yl)-3-methyl-8-(piperazin-1-yl)-1-[4-(1H-1,2,4-triazol-1-yl)benzyl]-3,7-dihydro-1H-purine-2,6-dione [Jansen 2013]; 7-(but-2-yn-1-yl)-3-methyl-8-(piperazin-1-yl)-1-[4-(1H-pyrazol-1-yl)benzyl]-3,7-dihydro-1H-purine-2,6-dione [Jansen 2013]; 7-(but-2-yn-1-yl)-8-ethoxy-3-methyl-1-[(4-methylquinazolin-2-yl)methyl]-3,7-dihydro-1H-purine-2,6-dione [Jansen 2013]; 7-(but-2-yn-1-yl)-8-[(3S)-3-(hydroxymethyl)-5-oxopiperazin-1-yl]-3-methyl-1-[(4-methylquinazolin-2-yl)methyl]-3,7-dihydro-1H-purine-2,6-dione [Jansen 2013]; 7-(but-2-yn-1-yl)-8-[(8aS)-hexahydropyrrolo[1,2-a]pyrazin-2(1H)-yl]-3-methyl-1-[(4-methylquinazolin-2-yl)methyl]-3,7-dihydro-1H-purine-2,6-dione [Jansen 2013]
Inhibitors (-) in Homo sapiens: 7-benzyl-1-[(4-methoxyquinazolin-2-yl)methyl]-3-methyl-8-(3-oxopiperazin-1-yl)-3,7-dihydro-1H-purine-2,6-dione [Jansen 2013]; 8-[(3R)-3-aminopiperidin-1-yl]-7-(but-2-yn-1-yl)-3-methyl-1-(propan-2-yl)-3,7-dihydro-1H-purine-2,6-dione [Jansen 2013]; alogliptin [Jansen 2013]; dutogliptin [Jansen 2013]; linagliptin [Jansen 2013]; synthesis and inhibitory potencies of selective enzyme inhibitors from a xanthine scaffold, structure-activity relationship analysis using the crystal structures of enzyme complxed with inhibitors, overview [Jansen 2013]; N-[(3R)-1-[7-(but-2-yn-1-yl)-3-methyl-1-[(4-methylquinazolin-2-yl)methyl]-2,6-dioxo-2,3,6,7-tetrahydro-1H-purin-8-yl]piperidin-3-yl]acetamide [Jansen 2013]; N-[2-(2-cyano-4,4-difluoropyrrolidin-1-yl)-2-oxoethyl]quinoline-4-carboxamide [Jansen 2013]; N-[2-([7-(but-2-yn-1-yl)-3-methyl-1-[(4-methylquinazolin-2-yl)methyl]-2,6-dioxo-2,3,6,7-tetrahydro-1H-purin-8-yl]amino)ethyl]acetamide [Jansen 2013]; N-[2-([7-(but-2-yn-1-yl)-3-methyl-1-[(4-methylquinazolin-2-yl)methyl]-2,6-dioxo-2,3,6,7-tetrahydro-1H-purin-8-yl]amino)ethyl]pyridine-4-carboxamide [Jansen 2013]; N2-[7-(but-2-yn-1-yl)-3-methyl-1-[(4-methylquinazolin-2-yl)methyl]-2,6-dioxo-2,3,6,7-tetrahydro-1H-purin-8-yl]glycinamide [Jansen 2013]; saxagliptin [Jansen 2013]; sitagliptin [Jansen 2013]; vildagliptin [Jansen 2013]; [(2S)-1-(D-valyl)pyrrolidin-2-yl]boronic acid [Jansen 2013]

References:
[Goldstein 1997] Goldstein, L.A.; Ghersi, G.; Pineiro-Sanchez, M.L.; Salamone, M.; Yeh, Y.; Flessate, D.; Chen, W.T. Molecular cloning of seprase: a serine integral membrane protease from human melanoma (1997), Biochim. Biophys. Acta, 1361, 11-19.
[Rettig 1993] Rettig, W.J.; Garin-Chesa, P.; Healey, J.H.; Su, S.L.; Ozer, H.L.; Schwab, M.; Albino, A.P.; Old, L.J. Regulation and heteromeric structure of the fibroblast activation protein in normal and transformed cells of mesenchymal and neuroectodermal origin (1993), Cancer Res., 53, 3327-3335.
[Rettig 1994] Rettig, W.J.; Su, S.L.; Fortunato, S.R.; Scanlan, M.J.; Raj, B.K.; Garin-Chesa, P.; Healey, J.H.; Old, L.J. Fibroblast activation protein: purification, epitope mapping and induction by growth factors (1994), Int. J. Cancer, 58, 385-392.
[Pineiro-Sanchez 1997] Pineiro-Sanchez, M.L.; Goldstein, L.A.; Dodt, J.; Howard, L.; Yeh, Y.; Tran, H.; Argraves, W.S.; Chen, W.T. Identification of the 170-kDa melanoma membrane-bound gelatinase (seprase) as a serine integral membrane protease (1997), J. Biol. Chem., 272, 7595-7601.
[Park 1999] Park, J.E.; Lenter, M.C.; Zimmermann, R.N.; Garin-Chesa, P.; Old, L.J.; Rettig, W.J. Fibroblast activation protein, a dual specificity serine protease expressed in reactive human tumor stromal fibroblasts (1999), J. Biol. Chem., 274, 36505-36512.
[Sun 2002] Sun, S.; Albright, C.F.; Fish, B.H.; George, H.J.; Selling, B.H.; Hollis, G.F.; Wynn, R. Expression, purification, and kinetic characterization of full-length human fibroblast activation protein (2002), Protein Expr. Purif., 24, 274-281.
[Iwasa 2005] Iwasa, S.; Okada, K.; Chen, W.T.; Jin, X.; Yamane, T.; Ooi, A.; Mitsumata, M. Increased expression of seprase, a membrane-type serine protease, is associated with lymph node metastasis in human colorectal cancer (2005), Cancer Lett., 227, 229-236.
[Huang 2004] Huang, Y.; Wang, S.; Kelly, T. Seprase promotes rapid tumor growth and increased microvessel density in a mouse model of human breast cancer (2004), Cancer Res., 64, 2712-2716.
[Ghersi 2006] Ghersi, G.; Zhao, Q.; Salamone, M.; Yeh, Y.; Zucker, S.; Chen, W.T. The protease complex consisting of dipeptidyl peptidase IV and seprase plays a role in the migration and invasion of human endothelial cells in collagenous matrices (2006), Cancer Res., 66, 4652-4661.
[Acharya 2006] Acharya, P.S.; Zukas, A.; Chandan, V.; Katzenstein, A.L.; Pure, E. Fibroblast activation protein: a serine protease expressed at the remodeling interface in idiopathic pulmonary fibrosis (2006), Hum. Pathol., 37, 352-360.
[Aertgeerts 2005] Aertgeerts, K.; Levin, I.; Shi, L.; Snell, G.P.; Jennings, A.; Prasad, G.S.; Zhang, Y.; Kraus, M.L.; Salakian, S.; Sridhar, V.; Wijnands, R.; Tennant, M.G. Structural and kinetic analysis of the substrate specificity of human fibroblast activation protein alpha (2005), J. Biol. Chem., 280, 19441-19444.
[Mori 2004] Mori, Y.; Kono, K.; Matsumoto, Y.; Fujii, H.; Yamane, T.; Mitsumata, M.; Chen, W.T. The expression of a type II transmembrane serine protease (Seprase) in human gastric carcinoma (2004), Oncology, 67, 411-419.
[Gilmore 2006] Gilmore, B.F.; Lynas, J.F.; Scott, C.J.; McGoohan, C.; Martin, L.; Walker, B. Dipeptide proline diphenyl phosphonates are potent, irreversible inhibitors of seprase (FAPalpha) (2006), Biochem. Biophys. Res. Commun., 346, 436-446.
[Meadows 2007] Meadows, S.A.; Edosada, C.Y.; Mayeda, M.; Tran, T.; Quan, C.; Raab, H.; Wiesmann, C.; Wolf, B.B. Ala657 and conserved active site residues promote fibroblast activation protein endopeptidase activity via distinct mechanisms of transition state stabilization (2007), Biochemistry, 46, 4598-4605.
[Aggarwal 2008] Aggarwal, S.; Brennen, W.N.; Kole, T.P.; Schneider, E.; Topaloglu, O.; Yates, M.; Cotter, R.J.; Denmeade, S.R. Fibroblast activation protein peptide substrates identified from human collagen I derived gelatin cleavage sites (2008), Biochemistry, 47, 1076-1086.
[O'Brien 2008] O'Brien, P.; O'Connor, B.F. Seprase: An overview of an important matrix serine protease (2008), Biochim. Biophys. Acta, 1784, 1130-1145.
[Tran 2007] Tran, T.; Quan, C.; Edosada, C.Y.; Mayeda, M.; Wiesmann, C.; Sutherlin, D.; Wolf, B.B. Synthesis and structure-activity relationship of N-acyl-Gly-, N-acyl-Sar- and N-blocked-boroPro inhibitors of FAP, DPP4, and POP (2007), Bioorg. Med. Chem. Lett., 17, 1438-1442.
[Lee 2006] Lee, K.N.; Jackson, K.W.; Christiansen, V.J.; Lee, C.S.; Chun, J.; McKee, P.A. Antiplasmin-cleaving enzyme is a soluble form of fibroblast activation protein (2006), Blood, 107, 1397-1404.
[Christiansen 2007] Christiansen, V.J.; Jackson, K.W.; Lee, K.N.; McKee, P.A. The effect of a single nucleotide polymorphism on human alpha 2-antiplasmin activity (2007), Blood, 109, 5286-5292.
[Ge 2006] Ge, Y.; Zhan, F.; Barlogie, B.; Epstein, J.; Shaughnessy, J.J.; Yaccoby, S. Fibroblast activation protein (FAP) is upregulated in myelomatous bone and supports myeloma cell survival (2006), Br. J. Haematol., 133, 83-92.
[Edosada 2006a] Edosada, C.Y.; Quan, C.; Wiesmann, C.; Tran, T.; Sutherlin, D.; Reynolds, M.; Elliott, J.M.; Raab, H.; Fairbrother, W.; Wolf, B.B. Selective inhibition of fibroblast activation protein protease based on dipeptide substrate specificity (2006), J. Biol. Chem., 281, 7437-7444.
[Lee 2009] Lee, K.N.; Jackson, K.W.; Terzyan, S.; Christiansen, V.J.; McKee,P.A. Using substrate specificity of antiplasmin-cleaving enzyme for fibroblast activation protein inhibitor design (2009), Biochemistry, 48, 5149-5158.
[Edosada 2006b] Edosada, C.Y.; Quan, C.; Tran, T.; Pham, V.; Wiesmann, C.; Fairbrother, W.; Wolf, B.B. Peptide substrate profiling defines fibroblast activation protein as an endopeptidase of strict Gly(2)-Pro(1)-cleaving specificity (2006), FEBS Lett., 580, 1581-1586.
[Kennedy 2009] Kennedy, A.; Dong, H.; Chen, D.; Chen, W.T. Elevation of seprase expression and promotion of an invasive phenotype by collagenous matrices in ovarian tumor cells (2009), Int. J. Cancer, 124, 27-35.
[Goscinski 2008] Goscinski, M.A.; Suo, Z.H.; Nesland, J.M.; Chen, W.T.; Zakrzewska, M.; Wang, J.; Zhang, S.; Florenes, V.A.; Giercksky, K.E. Seprase, dipeptidyl peptidase IV and urokinase-type plasminogen activator expression in dysplasia and invasive squamous cell carcinoma of the esophagus. A study of 229 cases from Anyang Tumor Hospital, Henan Province, China (2008), Oncology, 75, 49-59.
[Mentlein 2011] Mentlein, R.; Hattermann, K.; Hemion, C.; Jungbluth, A.; Held-Feindt, J. Expression and role of the cell surface protease seprase/fibroblast activation protein-alpha (FAP-alpha) in astroglial tumors (2011), Biol. Chem., 392, 199-207.
[Keane 2011] Keane, F.; Nadvi, N.; Yao, T.; Gorrell, M. Neuropeptide Y, B-type natriuretic peptide, substance P and peptide YY are novel substrates of fibroblast activation protein-alpha (2011), FEBS J., 278, 1316-1332.
[Lee 2011] Lee, K.; Jackson, K.; Christiansen, V.; Dolence, E.; Mckee, P. Enhancement of fibrinolysis by inhibiting enzymatic cleavage of precursor alpha2-antiplasmin (2011), J. Thromb. Haemost., 9, 987-996.
[Yang 2013a] Yang, L.; Ma, L.; Lai, D. Over-expression of fibroblast activation protein alpha increases tumor growth in xenografts of ovarian cancer cells (2013), Acta Biochim. Biophys. Sin. (Shanghai), 45, 928-937.
[Jia 2014] Jia, J.; Martin, T.A.; Ye, L.; Jiang, W.G. FAP-alpha (fibroblast activation protein-alpha) is involved in the control of human breast cancer cell line growth and motility via the FAK pathway (2014), BMC Cell Biol., 15, 16.
[Yang 2013b] Yang, W.; Han, W.; Ye, S.; Liu, D.; Wu, J.; Liu, H.; Li, C.; Chen, H. Fibroblast activation protein-alpha promotes ovarian cancer cell proliferation and invasion via extracellular and intracellular signaling mechanisms (2013), Exp. Mol. Pathol., 95, 105-110.
[Jambunathan 2012] Jambunathan, K.; Watson, D.S.; Endsley, A.N.; Kodukula, K.; Galande, A.K. Comparative analysis of the substrate preferences of two post-proline cleaving endopeptidases, prolyl oligopeptidase and fibroblast activation protein alpha (2012), FEBS Lett., 586, 2507-2512.
[Keane 2013] Keane, F.M.; Yao, T.W.; Seelk, S.; Gall, M.G.; Chowdhury, S.; Poplawski, S.E.; Lai, J.H.; Li, Y.; Wu, W.; Farrell, P.; Vieira de Ribeiro, A.J.; Osborne, B.; Yu, D.M.; Seth, D.; Rahman, K.; Haber, P.; Topaloglu, A.K.; Wang, C.; Thomson, S.; Hennessy, A.; Prins, J.; Twigg, S.M.; McLennan, S.V.; McCaughan, G.W.; Ba, B.a.c. Quantitation of fibroblast activation protein (FAP)-specific protease activity in mouse, baboon and human fluids and organs (2013), FEBS open bio, 4, 43-54.
[Jansen 2013] Jansen, K.; De Winter, H.; Heirbaut, L.; Cheng, J.; Joossens, J.; Lambeir, A.; De Meester, I.; Augustyns, K.; Van Der Veken, P. Selective inhibitors of fibroblast activation protein (FAP) with a xanthine scaffold (2013), MedChemComm, 5, 1700-1707.
[Knopf 2015] Knopf, J.D.; Tholen, S.; Koczorowska, M.M.; De Wever, O.; Biniossek, M.L.; Schilling, O. The stromal cell-surface protease fibroblast activation protein-alpha localizes to lipid rafts and is recruited to invadopodia (2015), Biochim. Biophys. Acta, 1853, 2515-2525 .
[Liu 2018] Liu, J.; Huang, C.; Peng, C.; Xu, F.; Li, Y.; Yutaka, Y.; Xiong, B.; Yang, X. Stromal fibroblast activation protein alpha promotes gastric cancer progression via epithelial-mesenchymal transition through Wnt/ beta-catenin pathway (2018), BMC Cancer, 18, 1099 .
[Lv 2016] Lv, B.; Xie, F.; Zhao, P.; Ma, X.; Jiang, W.; Yu, J.; Zhang, X.; Jia, J. Promotion of cellular growth and motility is independent of enzymatic activity of fibroblast activation protein-alpha (2016), Cancer Genomics Proteomics, 13, 201-208 .
[Bracke 2019] Bracke, A.; Van Elzen, R.; Van Der Veken, P.; Augustyns, K.; De Meester, I.; Lambeir, A.M. The development and validation of a combined kinetic fluorometric activity assay for fibroblast activation protein alpha and prolyl oligopeptidase in plasma (2019), Clin. Chim. Acta, 495, 154-160 .
[Busek 2015] Busek, P.; Hrabal, P.; Fric, P.; Sedo, A. Co-expression of the homologous proteases fibroblast activation protein and dipeptidyl peptidase-IV in the adult human Langerhans islets (2015), Histochem. Cell Biol., 143, 497-504 .
[Jia 2018] Jia, J.; Martin, T.A.; Ye, L.; Meng, L.; Xia, N.; Jiang, W.G.; Zhang, X. Fibroblast activation protein-alpha promotes the growth and migration of lung cancer cells via the PI3K and sonic hedgehog pathways (2018), Int. J. Mol. Med., 41, 275-283 .
[Gunderson 2019] Gunderson, A.; Yamazaki, T.; McCarty, K.; Phillips, M.; Alice, A.; Bambina, S.; Zebertavage, L.; Friedman, D.; Cottam, B.; Newell, P.; Gough, M.; Crittenden, M.; Van der Veken, P.; Young, K. Blockade of fibroblast activation protein in combination with radiation treatment in murine models of pancreatic adenocarcinoma (2019), PLoS ONE, 14, e0211117 .
[Busek 2016] Busek, P.; Balaziova, E.; Matrasova, I.; Hilser, M.; Tomas, R.; Syrucek, M.; Zemanova, Z.; Krepela, E.; Belacek, J.; Sedo, A. Fibroblast activation protein alpha is expressed by transformed and stromal cells and is associated with mesenchymal features in glioblastoma (2016), Tumour Biol., 37, 13961-13971 .